RHO GTPases Activate Formins

Organism: Homo sapiens
Source: Reactome R-HSA-5663220

Formins are a family of proteins with 15 members in mammals, organized into 8 subfamilies. Formins are involved in the regulation of actin cytoskeleton. Many but not all formin family members are activated by RHO GTPases. Formins that serve as effectors of RHO GTPases belong to different formin subfamilies but they all share a structural similarity to Drosophila protein diaphanous and are hence named diaphanous-related formins (DRFs).
DRFs activated by RHO GTPases contain a GTPase binding domain (GBD) at their N-terminus, followed by formin homology domains 3, 1, and 2 (FH3, FH1, FH2) and a diaphanous autoregulatory domain (DAD) at the C-terminus. Most DRFs contain a dimerization domain (DD) and a coiled-coil region (CC) in between FH3 and FH1 domains (reviewed by Kuhn and Geyer 2014). RHO GTPase-activated DRFs are autoinhibited through the interaction between FH3 and DAD which is disrupted upon binding to an active RHO GTPase (Li and Higgs 2003, Lammers et al. 2005, Nezami et al. 2006). Since formins dimerize, it is not clear whether the FH3-DAD interaction is intra- or intermolecular. FH2 domain is responsible for binding to the F-actin and contributes to the formation of head-to-tail formin dimers (Xu et al. 2004). The proline-rich FH1 domain interacts with the actin-binding proteins profilins, thereby facilitating actin recruitment to formins and accelerating actin polymerization (Romero et al. 2004, Kovar et al. 2006).
Different formins are activated by different RHO GTPases in different cell contexts. FMNL1 (formin-like protein 1) is activated by binding to the RAC1:GTP and is involved in the formation of lamellipodia in macrophages (Yayoshi-Yamamoto et al. 2000) and is involved in the regulation of the Golgi complex structure (Colon-Franco et al. 2011). Activation of FMNL1 by CDC42:GTP contributes to the formation of the phagocytic cup (Seth et al. 2006). Activation of FMNL2 (formin-like protein 2) and FMNL3 (formin-like protein 3) by RHOC:GTP is involved in cancer cell motility and invasiveness (Kitzing et al. 2010, Vega et al. 2011). DIAPH1, activated by RHOA:GTP, promotes elongation of actin filaments and activation of SRF-mediated transcription which is inhibited by unpolymerized actin (Miralles et al. 2003). RHOF-mediated activation of DIAPH1 is implicated in formation of stress fibers (Fan et al. 2010). Activation of DIAPH1 and DIAPH3 by RHOB:GTP leads to actin coat formation around endosomes and regulates endosome motility and trafficking (Fernandez-Borja et al. 2005, Wallar et al. 2007). Endosome trafficking is also regulated by DIAPH2 transcription isoform 3 (DIAPH2-3) which, upon activation by RHOD:GTP, recruits SRC kinase to endosomes (Tominaga et al. 2000, Gasman et al. 2003). DIAPH2 transcription isoform 2 (DIAPH2-2) is involved in mitosis where, upon being activated by CDC42:GTP, it facilitates the capture of astral microtubules by kinetochores (Yasuda et al. 2004, Cheng et al. 2011). DIAPH2 is implicated in ovarian maintenance and premature ovarian failure (Bione et al. 1998). DAAM1, activated by RHOA:GTP, is involved in linking WNT signaling to cytoskeleton reorganization (Habas et al. 2001).
References, PMID: 17198702, 16292343, 16439214, 15085137, 24914801, 16943183, 12906795, 15944396, 11779461, 21397845, 9497258, 21576392, 20101212, 20233848, 10958683, 12577064, 15507212, 10678165, 21868368, 15006353, 16472745, 12732141

Part of: RHO GTPase Effectors

Steps, following the curated links (steps without a link are placed after those that make their inputs):

Reaction 1: Association of profilin with monomeric actin
Equation: PFN + G-actin → Profilin:G-actin
Location: cytosol
Profilins PFN1 and PFN2 bind to monomeric actin (G-actin), forming a 1:1 complex and subsequently regulate actin filament barbed end assembly downstream of various signaling pathways (Pring et al. 1992, Korenbaum et al. 1998, Nodelman et al. 1999)
Where:
  PFN = any of PFN1, PFN2
  G-actin = complex of actin, ATP
  actin = any of ACTB, ACTG1
  Profilin:G-actin = complex of PFN, G-actin
References, PMID: 1737036, 9649308, 10600384
Leads to: step 3

Reaction 2: FMNL1 binds RAC1:GTP
Equation: RAC1:GTP [plasma membrane] + FMNL1 dimer [cytosol] → RAC1:GTP:FMNL1 [plasma membrane]
FMNL1 (formin-like protein 1) binds the active, GTP-bound, form of RAC1 (Yayoshi-Yamamoto et al. 2000). Based on the sequence similarity with mouse formin Dia1, binding of RAC1:GTP relieves the autoinhibition of FMNL1 by displacing the C-terminal autoregulatory DAD domain of FMNL1 from the N-terminal FH3 domain (Rose et al. 2005, Lammers et al. 2005). As formins dimerize through their FH2 domains, it is not clear whether the autoinhibitory interaction between FH3 and DAD domains is intramolecular or intermolecular (Xu et al. 2004, Kuhn and Geyer 2014). Endogenous human FMNL1 interacts with endogenous human RAC1 in some leukemia-derived cell lines and promotes their migration (Favaro et al. 2013). FMNL1 gamma, a transcriptional isoform of FMNL1 with a DAD domain that significantly differs in sequence from DAD domains of FMNL1 transcription isoforms alpha and beta, localizes to the membrane and is active in the absence of RHO GTPase signaling. The membrane localization of FMNL1 gamma is regulated by the myristoylation of the N-terminal glycine which is triggered by an unknown mechanism (Han et al. 2009).
Where:
  RAC1:GTP = complex of GTP, RAC1
  FMNL1 dimer = complex of 2 FMNL1
  RAC1:GTP:FMNL1 = complex of RAC1:GTP, FMNL1 dimer
References, PMID: 23801653, 15864301, 10958683, 16292343, 19815554, 15006353, 24914801
Follows, from another pathway: Activation of RAC1 by the PXN:CRK complex (in PTK6 Regulates RHO GTPases, RAS GTPase and MAP kinases)
Leads to: step 3

Reaction 3: RAC1:GTP:FMNL1 binds profilin:G-actin
Equation: RAC1:GTP:FMNL1 [plasma membrane] + 2 Profilin:G-actin [cytosol] → RAC1:GTP:FMNL1:Profilin:G-actin [plasma membrane]
FMNL1, activated by binding to GTP-bound RAC1, binds actin-associated profilins PFN1 and PFN2 through the proline-rich FH1 domain of FMNL1 (Yayoshi-Yamamoto et al. 2000). The interaction with actin is achieved through the FH2 domain of FMNL1 (Romero et al. 2004, Kovar et al. 2006, Kuhn and Geyer 2014). FMNL1 and profilin-mediated reorganization of actin cytoskeleton is involved in the formation of lamellipodia, which regulates the motility of macrophages (Yayoshi-Yamamoto et al. 2000). FMNL1 was shown to regulate the structure of the Golgi complex, where different transcriptional isoforms of FMNL1 may play different roles (Colon-Franco et al. 2011).
Where:
  RAC1:GTP:FMNL1:Profilin:G-actin = complex of RAC1:GTP:FMNL1, 2 Profilin:G-actin
References, PMID: 10958683, 15507212, 21868368, 16439214, 24914801
Leads to: step 4

Reaction 4: SRGAP2 binds RAC1:GTP:FMNL1:profilin:G-actin
Equation: SrGAP2 [cytosol] + RAC1:GTP:FMNL1:Profilin:G-actin [plasma membrane] → SRGAP2:RAC1:GTP:FMNL1:Profilin:G-actin [plasma membrane]
SRGAP2 binds FMNL1 activated by RAC1:GTP by simultaneously interacting with RAC1 and FMNL1. SRGAP2 co-localizes with RAC1, FMNL1, profilin and actin at the plasma membrane after RAC1-mediated activation of FMNL1 (Mason et al. 2011).
Where:
  SRGAP2:RAC1:GTP:FMNL1:Profilin:G-actin = complex of SrGAP2, RAC1:GTP:FMNL1:Profilin:G-actin
References, PMID: 21148482
Leads to: step 5

Reaction 5: SRGAP2 stimulates RAC1 GTP-ase activity and ends FMNL1-mediated elongation of actin filaments
Equation: SRGAP2:RAC1:GTP:FMNL1:Profilin:G-actin [plasma membrane] + H2O [cytosol] → SrGAP2 [cytosol] + RAC1:GDP [cytosol] + FMNL1 dimer [cytosol] + 2 Profilin:G-actin [cytosol] + Pi [cytosol]
Catalysed by: SRGAP2:RAC1:GTP:FMNL1:Profilin:G-actin [plasma membrane], GTPase activity (active unit: RAC1:GTP) (EC 3.6.5.-)
SRGAP2 is a GTPase activating protein that stimulates the GTPase activity of RAC1 bound to FMNL1. GTP hydrolysis produces inactive GDP-bound RAC1 which is unable to bind and activate FMNL1. SRGAP2 thereby limits the duration of FMNL1-mediated elongation of actin filaments downstream of RAC1:GTP (Mason et al. 2011).
Where:
  RAC1:GDP = complex of GDP, RAC1
References, PMID: 21148482

Reaction 6: Profilin:G-actin binds MKL1
Equation: Profilin:G-actin + MAL (MRTFA) → Profilin:G-actin:MKL1
Location: cytosol
MKL1 (MAL) transcription cofactor is negatively regulated by binding to nonpolymerized actin (G-actin) (Miralles et al. 2003).
Where:
  Profilin:G-actin:MKL1 = complex of Profilin:G-actin, MAL (MRTFA)
References, PMID: 12732141
Leads to: step 9

Reaction 7: FMNL1 binds CDC42:GTP
Equation: CDC42-GTP [plasma membrane] + FMNL1 dimer [cytosol] → CDC42:GTP:FMNL1 [plasma membrane]
FMNL1 binds activated CDC42 and this interaction is implicated in the phagocytic cup formation, but the precise mechanism has not been elucidated (Seth et al. 2006).
Where:
  CDC42-GTP = complex of GTP, CDC42
  CDC42:GTP:FMNL1 = complex of CDC42-GTP, FMNL1 dimer
References, PMID: 16943183

Reaction 8: DIAPH1 binds RHOA:GTP
Equation: DIAPH1 dimer [cytosol] + RHOA:GTP [plasma membrane] → RHOA:GTP:DIAPH1 [plasma membrane]
DIAPH1 is activated by binding of the DIAPH1 dimer to GTP-bound (active) RHOA. Binding to RHOA releaves the autoinhibitory interaction of DIAPH1 FH3 and DAD domains (Otomo et al. 2005). Phosphorylation of RHOA at serine residue S188 may be required for RHOA binding to DIAPH1 (Li and Sewer 2010). The interaction between RHOA and DIAPH1 may also be positively regulated by PI3K signaling (Gao et al. 2009).
Where:
  DIAPH1 dimer = complex of 2 DIAPH1
  RHOA:GTP = complex of GTP, RhoA
  RHOA:GTP:DIAPH1 = complex of DIAPH1 dimer, RHOA:GTP
References, PMID: 20030946, 20591975, 15866170
Leads to: step 9
Leads on, in another pathway, to: MEMO1 binds RHOA:GTP:DIAPH1 (in ERBB2 Regulates Cell Motility)

Reaction 9: RHOA:GTP:DIAPH1 binds EVL and sequesters profilin:G-actin from MKL1
Equation: RHOA:GTP:DIAPH1 [plasma membrane] + VASP [cytosol] + 2 Profilin:G-actin:MKL1 [cytosol] → RHOA:GTP:DIAPH1:EVL:Profilin:G-actin [plasma membrane] + 2 MAL (MRTFA) [cytosol]
Once activated by binding to RHOA:GTP, DIAPH1 binds profilin:G-actin complexes together with EVL (VASP) homotetramers and promotes elongation of actin filaments (Copeland and Treisman 2002, Grosse et al. 2003, Kursula et al. 2008, Breitsprecher et al. 2008). Binding of nonpolymerized actin (G-actin) to DIAPH1 and EVL releases MKL1 (MAL) transcription co-factor which is inhibited when bound to G-actin (Miralles et al. 2003).
Where:
  VASP = complex of 4 EVL
  RHOA:GTP:DIAPH1:EVL:Profilin:G-actin = complex of RHOA:GTP:DIAPH1, VASP, 2 Profilin:G-actin
References, PMID: 12429848, 18923426, 18001770, 12732141, 12805219
Leads to: step 10

Reaction 10: MKL1 translocates from cytosol to the nucleus
Equation: MAL (MRTFA) [cytosol] → MKL1 (MRTFA) [nucleoplasm]
The release of MKL1 (MAL) from nonpolymerized actin (G-actin), after profilin:G-actin complexes bind DIAPH1 and EVL (VASP) downstream of activated RHOA, enables MKL1 to translocate from the cytosol to the nucleus (Miralles et al. 2003).
References, PMID: 12732141
Leads to: step 11

Reaction 11: MKL1 binds SRF
Equation: MKL1 (MRTFA) + SRF → SRF:MKL1
Location: nucleoplasm
In the nucleus, MKL1 binds SRF transcription factor and enables transcription of SRF-target genes (Miralles et al. 2003).
Where:
  SRF:MKL1 = complex of MKL1 (MRTFA), SRF
References, PMID: 12732141
Leads to: step 14, step 12

Reaction 12: SRF:MKL1 binds ITGB1 Gene
Equation: ITGB1 gene + SRF:MKL1 → SRF:MKL1:ITGB1 Gene
Location: nucleoplasm
SRF:MKL1 transcription complex binds the promoter region of the integrin beta-1 (ITGB1) gene (Brandt et al. 2009).
Where:
  SRF:MKL1:ITGB1 Gene = complex of ITGB1 gene, SRF:MKL1
References, PMID: 19350017
Leads to: step 13

Reaction 13: SRF:MKL1 stimulate ITGB1 expression while SCAI inhibits it
Equation: ITGB1 gene [nucleoplasm] → ITGB1 [plasma membrane]
Activators (+): SRF:MKL1:ITGB1 Gene [nucleoplasm]
Inhibited by: SRF:MKL1:SCAI [nucleoplasm]
SRF:MKL1 binding to the promoter region of the integrin beta-1 gene stimulates ITGB1 expression downstream of RHOA:GTP:DIAPH1-induced actin cytoskeleton changes. Binding of SCAI to SRF:MKL1 inhibits RHOA:GTP:DIAPH1-induced ITGB1 transcription (Brandt et al. 2009).
Where:
  SRF:MKL1:SCAI = complex of SRF:MKL1, SCAI
References, PMID: 19350017

Reaction 14: SCAI binds SRF:MKL1
Equation: SRF:MKL1 + SCAI → SRF:MKL1:SCAI
Location: nucleoplasm
SCAI forms a ternary complex with MKL1 and SRF, inhibiting the transcriptional activity of the SRF:MKL1 complex. SCAI negatively regulates cancer cell invasion facilitated by the SRF:MKL1-mediated transcription downstream of RHOA and DIAPH1, and therefore acts as a tumor suppressor (Brandt et al. 2009).
References, PMID: 19350017

Reaction 15: CDC42:GTP recruits DIAPH2-2 to kinetochores
Equation: CDC42:GTP + Kinetochore + DIAPH2-2 dimer → Kinetochore:CDC42:GTP:DIAPH2-2
Location: cytosol
Activated CDC42 (CDC42:GTP) can localize to kinetochores of metaphase cells and recruit DIAPH2 transcriptional isoform DIAPH2-2 (DIA-12C, mDia3) to kinetochores. The CDC42:GTP:DIAPH2-2 complex regulates the attachment of microtubules to kinetochores (Yasuda et al. 2004).
Where:
  CDC42:GTP = complex of GTP, CDC42
  Kinetochore = complex of KIF2C, RCC2, RZZ complex, PPP1CC, RPS27, MAD1L1, Kif2B, AHCTF1, PP2A, Clasp1, CLIP1, SKA1, CDC20, BUB1, RanGap1, CCAN network, Mitotic checkpoint complex, Clasp2, CENPA, RANBP2, PLK1, SPDL1, INCENP, NudC, KIF18A, MAPRE1, CKAP5, Nup107-160 complex, TAOK1, SGO1, Chromosome passenger complex, KMN network, NDEL1, SKA2, XPO1, NDE1, B9D2, SGO2, CENPF, CENPE, PAFAH1B1, ERCC6L, Kif2a, Dynein complex
  RZZ complex = complex of Zwilch, ZW10, KNTC1
  PP2A = complex of PP2A regulatory subunit B56, PP2A-catalytic subunit C, PP2A-subunit A
  PP2A regulatory subunit B56 = any of PPP2R5A, PPP2R5B, PPP2R5D, PPP2R5C, PPP2R5E
  PP2A-catalytic subunit C = any of PPP2CA, PPP2CB
  PP2A-subunit A = any of PPP2R1A, PPP2R1B
  CCAN network = complex of CENP-(H,I, K) complex, CENPM, APITD1 (CENPS), CENP-O complex, CENPT, CENPN, CENPC1, CENPL
  CENP-(H,I, K) complex = complex of CENPI, CENPK, CENPH
  CENP-O complex = complex of CENPP, MLF1IP (CENPU), CENPO, CENPQ, ITGB3BP
  Mitotic checkpoint complex = complex of CDC20, BUB1B, BUB3, MAD2L1
  Nup107-160 complex = complex of Nup107, SEC13, NUP98-5, Nup37, Nup133, SEH1L-1, Nup85, Nup160, Nup43
  Chromosome passenger complex = complex of CDCA8, AURKB, INCENP, BIRC5
  KMN network = complex of KNL1:ZWINT, NDC80 complex, Mis12 complex
  KNL1:ZWINT = complex of KNL1, Zwint
  NDC80 complex = complex of SPC24, NUF2, SPC25, NDC80
  Mis12 complex = complex of DSN1, PMF1, MIS12, NSL1
  Dynein complex = complex of 2 DLCs, 2 DLIs, DHC dimer, 2 DICs
  DLCs = any of DYNLL1, DYNLL2
  DLIs = any of DYNC1LI2, DYNC1LI1
  DHC dimer = complex of 2 DYNC1H1
  DICs = any of DYNC1I1, DYNC1I2
  DIAPH2-2 dimer = complex of 2 DIAPH2-2
  Kinetochore:CDC42:GTP:DIAPH2-2 = complex of CDC42:GTP, Kinetochore, DIAPH2-2 dimer
References, PMID: 15085137
Leads to: step 16

Reaction 16: AURKB phosphorylates DIAPH2-2 at kinetochores
Equation: Kinetochore:CDC42:GTP:DIAPH2-2 + ATP → ADP + Kinetochore:CDC42:GTP:p-S196-DIAPH2-2
Location: cytosol
Catalysed by: Kinetochore:CDC42:GTP:DIAPH2-2, protein serine/threonine kinase activity (active unit: AURKB) (EC 2.7.11.-)
Aurora kinase B (AURKB), which is part of the kinetochore, phosphorylates DIAPH2-2 (DIA-12C, mDia3) on serine residue S196 in the FH3 (DID) domain and probably on several other residues in the FH3 and FH2 domains. AURKB-mediated phosphorylation of DIAPH2-2 is necessary for the regulation of microtubule binding to kinetochores by the CDC42:GTP:DIAPH2-2 complex (Cheng et al. 2011).
Where:
  Kinetochore:CDC42:GTP:p-S196-DIAPH2-2 = complex of CDC42:GTP, Kinetochore, p-S196-DIAPH2-2 dimer
  p-S196-DIAPH2-2 dimer = complex of 2 p-S196-DIAPH2-2
  p-S196-DIAPH2-2: with O-phospho-L-serine at 196
References, PMID: 21397845

Reaction 17: Kinetochore capture of astral microtubules is positively regulated by CDC42:GTP:p-S196-DIAPH2-2
Equation: Kinetochore + 15 Microtubule → Microtubule-bound kinetochore
Location: cytosol
Activators (+): Kinetochore:CDC42:GTP:p-S196-DIAPH2-2
The recruitment of DIAPH2-2 (DIA-12C, mDia3) to kinetochores by activated CDC42 (CDC42:GTP) and DIAPH2-2 phosphorylation by AURKB positively regulates the attachment of microtubules to kinetochores (Yasuda et al. 2004, Cheng et al. 2011).
The human kinetochore, is a complex proteinaceous structure that assembles on centromeric DNA and mediates the association of mitotic chromosomes with spindle microtubules in prometaphase. The molecular composition of the human kinetochore is reviewed in detail in Cheeseman et al., 2008. This complex structure is composed of numerous protein complexes and networks including: the constitutive centromere-associated network (CCAN) containing several sub-networks such as (CENP-H, I, K), (CENP-50/U, O, P, Q, R), the KMN network (containing KNL1, the Mis12 complex, and the Ndc80 complex), the chromosomal passenger complex, the mitotic checkpoint complex, the nucleoporin 107-160 complex and the RZZ complex.
At prometaphase, following breakdown of the nuclear envelope, the kinetochores of condensed chromosomes begin to interact with spindle microtubules. In humans, 15-20 microtubules are bound to each kinetochore (McEwen et al., 2001), and the attachment of 15 microtubules to the kinetochore is shown in this reaction. Recently, it was found that the core kinetochore-microtubule attachment site is within the KMN network and is likely to be formed by two closely apposed low-affinity microtubule-binding sites, one in the Ndc80 complex and a second in KNL1 (Cheeseman et al., 2006).
Where:
  Microtubule = complex of 13 Microtubule protofilament
  Microtubule-bound kinetochore = complex of Kinetochore, 15 Microtubule
References, PMID: 16622419, 21397845, 16622420, 17030981, 15085137, 17129783, 18097444

Reaction 18: RHOD:GTP recruits DAIPH2-3 to endosomes
Equation: RHOD:GTP [endosome membrane] + DIAPH2C [cytosol] → RHOD:GTP:DIAPH2-3 [endosome membrane]
Activated RHOD (RHOD:GTP) binds DIAPH2 transcription isoform DIAPH2-3 (DIAPH2C) and recruits it to endosomes. RHOD and DIAPH2 regulate endosome motility through SRC-dependent regulation of actin dynamics (Gasman et al. 2003).
Where:
  RHOD:GTP = complex of GTP, RHOD
  DIAPH2C = complex of 2 DIAPH2-3
  RHOD:GTP:DIAPH2-3 = complex of RHOD:GTP, DIAPH2C
References, PMID: 12577064
Leads to: step 19

Reaction 19: RHOD:GTP:DIAPH2-3 recruits SRC-1 to endosomes
Equation: RHOD:GTP:DIAPH2-3 [endosome membrane] + SRC-1 [cytosol] → RHOD:GTP:DIAPH2:SRC-1 [endosome membrane]
RHOD:GTP:DIAPH2-3 complex recruits SRC to endosomes. SRC recruitment is necessary for RHOD:GTP:DIAPH2-3-mediated regulation of endosome-associated actin cytoskeleton and endosome motility (Gasman et al. 2003). SRC directly binds to DIAPH2 (Tominaga et al. 2000).
Where:
  RHOD:GTP:DIAPH2:SRC-1 = complex of RHOD:GTP:DIAPH2-3, SRC-1
References, PMID: 12577064, 10678165

Reaction 20: ppDVL binds DAAM1
Equation: pp-DVL + Daam1 → ppDVL:DAAM1
Location: cytosol
DAAM1 (Dishevelled-associated activator of morphogenesis) is a formin-homology protein that was identified in a yeast two-hybrid screen for interactors with the DVL PDZ domain (Habas et al, 2001). FH proteins play a well-characterized role in regulating cytoskeletal reorganization (reviewed in Aspenstrom, 2010). DAAM1 contains an N-terminal GTPase binding domain (GBD), two central proline-rich FH domains and a C-terminal diaphanous autoinhibitory domain (DAD). In the absence of a WNT signal, DAAM1 exists in an autoinhibited conformation mediated by an intramolecular interaction between the DBD and DAD regions (Habas et al, 2001; Liu et al, 2007). Upon WNT signaling, a direct interaction between the DAD of DAAM1 and the PDZ domain of DVL relieves the autoinhibition. In the activated conformation, DAAM1 may undergo FH-dependent oligomerization and had been shown to recruit RHOA in a GBD-dependent manner (Habas et al, 2001; Liu et al, 2007).
Where:
  pp-DVL = any of pp-DVL2, pp-DVL1, pp-DVL3
  pp-DVL2: with 2 x phosphorylated residue
  pp-DVL1: with 2 x phosphorylated residue
  pp-DVL3: with 2 x phosphorylated residue
  ppDVL:DAAM1 = complex of pp-DVL, Daam1
References, PMID: 11779461, 18162551, 19589360
Follows, from another pathway: WNT-dependent phosphorylation of DVL (in PCP/CE pathway)
Leads to: step 21
Leads on, in another pathway, to: DAAM1 recruits PFN1 (in PCP/CE pathway)

Reaction 21: DAAM1 recruits GTP-bound RHOA
Equation: ppDVL:DAAM1 + RHOA:GTP:Mg2+ → ppDVL:DAAM1:RHOA:GTP
Location: cytosol
Activated DAAM1 recruits RHOA to the DVL complex in a WNT-dependent manner. Activated DAAM1 is able to bind to RHOA in both the GDP and GTP bound form in vitro, but displays higher affinity for GTP-bound RHOA (Habas et al, 2001; Liu et al, 2007). Studies in Xenopus have identified a DVL-associated weak guanine exchange factor (WGEF) that promotes the exchange of GDP for GTP on RHOA and is required for WNT-PCP signaling (Tanegashima et al, 2008). Evidence suggests that a similar GEF activity is associated with the DVL-DAAM1-RHOA complex in human cells, but the protein has not been definitively identified (Habas et al, 2001; Liu et al, 2007). GTP-bound RHOA relieves the auto-inhibition of RHO-associated kinases, allowing them to dimerize and effect changes to cytoskeletal organization (reviewed in Amano et al, 2010; Lai et al, 2009). DAAM1 may also play a more direct role in regulating the cytoskeleton in response to WNT signaling, since FH domains have been shown to bind actin directly to nucleate linear actin cables (Sagot et al, 2002; Watanabe and Higashida, 2004).
Where:
  RHOA:GTP:Mg2+ = complex of GTP, RhoA, Mg2+
  ppDVL:DAAM1:RHOA:GTP = complex of ppDVL:DAAM1, RHOA:GTP:Mg2+
References, PMID: 11779461, 12134165, 15501440, 18256687, 18162551, 19365405, 20803696

Reaction 22: FMNL3 binds RHOC:GTP
Equation: FMNL3 dimer [cytosol] + RHOC:GTP [plasma membrane] → RHOC:GTP:FMNL3 [plasma membrane]
FMNL3 binds activated (GTP-bound) RHOC. RHOC-mediated activation of FMNL3 promotes polarized cell migration which may be involved in cancer cell invasion (Vega et al. 2011). Myristoylation of the N-terminal glycine may be required for the full activation of FMNL3 (Moriya et al. 2012).
Where:
  FMNL3 dimer = complex of 2 FMNL3
  RHOC:GTP = complex of GTP, RhoC
  RHOC:GTP:FMNL3 = complex of FMNL3 dimer, RHOC:GTP
References, PMID: 22790947, 21576392, 15006353, 24914801
Leads to: step 23

Reaction 23: Activated FMNL3 binds G-actin
Equation: RHOC:GTP:FMNL3 [plasma membrane] + 2 Profilin:G-actin [cytosol] → RHOC:GTP:FMNL3:G-actin [plasma membrane]
Activated FMNL3 (presumably associated with RHOC:GTP) has the ability to directly bind G-actin through knob and coiled-coil subdomains of the FMNL3 FH2 domain. The proline-rich FH1 domain which precedes the FH2 domain presumably interacts with profilins bound to G-actin (Romero et al. 2004, Kovar et al. 2006, Kuhn and Geyer 2014). FMNL3 contributes to the elongation of actin filaments (Heimsath and Higgs 2012, Thompson et al. 2013). Activated FMNL3 may also trigger microtubule alignment during angiogenesis (Hetheridge et al. 2012).
Where:
  RHOC:GTP:FMNL3:G-actin = complex of RHOC:GTP:FMNL3, 2 Profilin:G-actin
References, PMID: 23222643, 21576392, 22275430, 15507212, 16439214, 22094460, 24914801

Reaction 24: FMNL2 binds CDC42:GTP
Equation: CDC42-GTP [plasma membrane] + FMNL2 dimer [cytosol] → CDC42:GTP:FMNL2 [plasma membrane]
FMNL2 binds activated (GTP-bound) CDC42. FMNL2 can be myristoylated on its N-terminal glycine. Although myristoylation is not necessary for the interaction with CDC42, it contributes to FMNL2 activation. Based on the sequence similarity with mouse formin Dia1, binding of CDC42:GTP relieves the autoinhibition of FMNL2 by displacing the C-terminal autoregulatory DAD domain of FMNL2 from the N-terminal FH3 domain (Rose et al. 2005, Lammers et al. 2005). Since formins function as dimers, it is unclear whether the autoinhibitory interaction between FH3 and DAD domain is intramolecular or intermolecular (Xu et al. 2004, Kuhn and Geyer 2014). FMNL2 can also interact with RAC1 in vitro, but it seems that this interaction is not physiologically relevant (Block et al. 2012).
Where:
  FMNL2 dimer = complex of 2 FMNL2
  CDC42:GTP:FMNL2 = complex of CDC42-GTP, FMNL2 dimer
References, PMID: 15864301, 16292343, 22608513, 15006353, 24914801
Leads to: step 25

Reaction 25: CDC42:GTP:FMNL2 binds Profilin:G-actin
Equation: CDC42:GTP:FMNL2 [plasma membrane] + 2 Profilin:G-actin [cytosol] → CDC42:FMNL2:Profilin:G-actin [plasma membrane]
Once activated by binding to GTP-bound CDC42, FMNL2 interacts with actin bound profilin(s) and drives elongation but not nucleation of actin filaments (Block et al. 2012). The interaction between formins and profilins is achieved through the proline-rich FH1 domain of formins, while the interaction with actin is achieved through the FH2 domain of formins (Romero et al. 2004, Kovar et al. 2006, Kuhn and Geyer 2014).
Where:
  CDC42:FMNL2:Profilin:G-actin = complex of CDC42:GTP:FMNL2, 2 Profilin:G-actin
References, PMID: 15507212, 16439214, 22608513, 24914801

Reaction 26: RHOB:GTP recruits DIAPH1 or DIAPH3 to endosomes
Equation: RHOB:GTP [endosome membrane] + DIAPH1,DIAPH3 [cytosol] → RHOB:GTP:DIAPH1,DIAPH3 [endosome membrane]
Activated RHOB (RHOB:GTP) recruits DIAPH1 or DIAPH3 to endosomes where they regulate actin coat formation around endosomes and endosome motility/trafficking (Fernandez-Borja et al. 2005, Wallar et al. 2007).
Where:
  RHOB:GTP = complex of GTP, RHOB
  DIAPH1,DIAPH3 = any of DIAPH1 dimer, DIAPH3 dimer
  DIAPH3 dimer = complex of 2 DIAPH3
  RHOB:GTP:DIAPH1,DIAPH3 = complex of RHOB:GTP, DIAPH1,DIAPH3
References, PMID: 15944396, 17198702

Reaction 27: FMNL2 binds RHOC:GTP
Equation: RHOC:GTP [plasma membrane] + FMNL2 dimer [cytosol] → RHOC:GTP:FMNL2 [plasma membrane]
FMNL2 specifically interacts with the GTP-bound RHOC, which relieves FMNL2 autoinhibition and contributes to RHOC-mediated ameboid cell motility involved in cancer cell invasion (Kitzing et al. 2010). Myristoylation of the N-terminal glycine may be required for the full activation of FMNL2 (Moriya et al. 2012).
Where:
  RHOC:GTP:FMNL2 = complex of RHOC:GTP, FMNL2 dimer
References, PMID: 22790947, 20101212

Participating genes (121): ACTB, ACTG1, AHCTF1, AURKB, B9D2, BIRC5, BUB1, BUB1B, BUB3, CDC20, CDC42, CDCA8, CENPA, CENPC, CENPE, CENPF, CENPH, CENPI, CENPK, CENPL, CENPM, CENPN, CENPO, CENPP, CENPQ, CENPS, CENPT, CENPU, CKAP5, CLASP1, CLASP2, CLIP1, DAAM1, DIAPH1, DIAPH2, DIAPH3, DSN1, DVL1, DVL2, DVL3, DYNC1H1, DYNC1I1, DYNC1I2, DYNC1LI1, DYNC1LI2, DYNLL1, DYNLL2, ERCC6L, EVL, FMNL1, FMNL2, FMNL3, INCENP, ITGB1, ITGB3BP, KIF18A, KIF2A, KIF2B, KIF2C, KNL1, KNTC1, MAD1L1, MAD2L1, MAPRE1, MIS12, MRTFA, NDC80, NDE1, NDEL1, NSL1, NUDC, NUF2, NUP107, NUP133, NUP160, NUP37, NUP43, NUP85, NUP98, PAFAH1B1, PFN1, PFN2, PLK1, PMF1, PPP1CC, PPP2CA, PPP2CB, PPP2R1A, PPP2R1B, PPP2R5A, PPP2R5B, PPP2R5C, PPP2R5D, PPP2R5E, RAC1, RANBP2, RANGAP1, RCC2, RHOA, RHOB, RHOC, RHOD, RPS27, SCAI, SEC13, SEH1L, SGO1, SGO2, SKA1, SKA2, SPC24, SPC25, SPDL1, SRC, SRF, SRGAP2, TAOK1, XPO1, ZW10, ZWILCH, ZWINT